Pathway: daunorubicin biosynthesis
Organism: Streptomyces galilaeus

Class: Antibiotic biosynthesis

Member: Aklanonic acid methyl ester cyclase AcmA, gene acma, UniProt O52646, EC 5.5.1.23
  methyl aklanonate = aklaviketone [RHEA:37879]
  Function: Involved in the biosynthesis of aklavinone which is an important precursor common to the formation of the clinically significant anthracyclines such as carminomycin, daunorubicin (daunomycin), rhodomycin, aclacinomycin T (aklavin) and aclacinomycin A (aclarubicin). These compounds are aromatic polyketide antibiotics that exhibit high cytotoxicity and are widely applied in the chemotherapy of a variety of cancers. Catalyzes the cyclization of aklanonic acid methyl ester to yield aklaviketone. It is also able to use nogalonic acid methyl ester as substrate, but produces exclusively auraviketone with C9-R stereochemistry.
